# TAF3/TRF3
Type: complex
Organism: Homo sapiens
Identifier: SIGNOR-C23
Members: TAF3, TBPL2

Curated causal relations that act on it:
1. TAF3 (Transcription initiation factor TFIID subunit 3) is a component of TAF3/TRF3 (complex).
  Evidence (PMID 18851836; Homo sapiens, muscle, skeletal muscle, myotube): We recently identified taf3 as a subunit specifically associated with trf3 to form a complex that is required for myogenic differentiation
2. TBPL2 (TATA box-binding protein-like 2) is a component of TAF3/TRF3 (complex).
  Evidence (PMID 18851836; Homo sapiens, muscle, skeletal muscle, myotube): We recently identified taf3 as a subunit specifically associated with trf3 to form a complex that is required for myogenic differentiation